Pathway: 3-deoxy-D-manno-octulosonate biosynthesis
Organism: Escherichia coli O157:H7 (strain EC4115 / EHEC)

Class: Carbohydrate biosynthesis

Sub-pathway: 3-deoxy-D-manno-octulosonate from D-ribulose 5-phosphate
Step 2 of 3: 2-dehydro-3-deoxyphosphooctonate aldolase, gene kdsA (ECH74115_1696), UniProt B5YXN3, EC 2.5.1.55
  D-arabinose 5-phosphate + phosphoenolpyruvate + H2O = 3-deoxy-alpha-D-manno-2-octulosonate-8-phosphate + phosphate [RHEA:14053]
  Location: Cytoplasm
  Evidence for the pathway: by sequence model
